1-nonanol
Homo sapiens, Comparative Toxicogenomics Database, MeSH C014713

Interactions in context:
- 1-nonanol binds to and results in increased activity of NR1I3 protein alternative form (PMID 20869355)
